Relations of Homo sapiens ZNF527 in Comparative Toxicogenomics Database, through Pathway Commons

ZNF527 is affected by Arsenic [PMID 25304211]; bisphenol A [PMID 31601247]; copper(II) sulfate [PMID 19549813]; ozone [PMID 35430440]; sodium dodecyl sulfate [PMID 31734321].